arabinogalactan degradation locus of Bacteroides thetaiotaomicron (PUL0563)
============================================================

Experimentally studied polysaccharide utilization locus (dbCAN-PUL).
Substrate: arabinogalactan
Direction: degradation
Organism: Bacteroides thetaiotaomicron
Genome: AE015928.1 , 4766676-4792038
Loci: BT3674-BT3687
Evidence: microarray, qPCR
PMID: 18996345+22205877
CAZyme families: GH105,GH127,GH154,GH16_3|GH43_24,GH43_24,GH43_34,PL42
Paper: Mucosal glycan foraging enhances fitness and transmission of a saccharolytic human gut bacterial symbiont. 18996345, Cell Host Microbe. 2008 Nov 13;4(5):447-57. doi: 10.1016/j.chom.2008.09.007.

The distal human gut is a microbial bioreactor that digests complex carbohydrates. The strategies evolved by gut microbes to sense and process diverse glycans have important implications for the assembly and operation of this ecosystem. The human gut-derived bacterium Bacteroides thetaiotaomicron forages on both host and dietary glycans. Its ability to target these substrates resides in 88 polysaccharide utilization loci (PULs), encompassing 18% of its genome. Whole genome transcriptional profiling and genetic tests were used to define the mechanisms underlying host glycan foraging in vivo and in vitro. PULs that target all major classes of host glycans were identified. However, mucin O-glycans are the principal host substrate foraged in vivo. Simultaneous deletion of five genes encoding ECF-sigma transcription factors, which activate mucin O-glycan utilization, produces defects in bacterial persistence in the gut and in mother-to-offspring transmission. Thus, PUL-mediated glycan catabolism is an important component in gut colonization and may impact microbiota ecology.

Genes in order:

BT_3674, 1-2007 (-): CAZyme, GH127
BT_3675, 2045-3046 (-): CAZyme, GH43_34
BT_3676, 3258-5018 (+): conserved hypothetical protein
BT_3677, 5015-7036 (+): CAZyme, GH154
BT_3678, 7270-11415 (+): transcription factor, HTH_AraC,DBD-SUPERFAMILY + 0035607
BT_3679, 12054-13346 (+): conserved hypothetical protein, with a conserved domain
BT_3680, 13367-16468 (+): transporter, TC 1.B.14.6.1
BT_3681, 16523-18496 (+): SusD homolog
BT_3682, 18518-19405 (+): hypothetical protein
BT_3683, 19698-21593 (+): CAZyme, GH16_3 + GH43_24
BT_3684, 21559-21789 (-): hypothetical protein
BT_3685, 21847-22914 (+): CAZyme, GH43_24
BT_3686, 22918-24213 (+): CAZyme, PL42
BT_3687, 24218-25363 (+): CAZyme, GH105
BT_3688, 25346-25363 (-): putative acetyltransferase